CYP2S1
Organism: Homo sapiens
Protein name: Cytochrome P450 2S1

Receptors in cell-cell communication lists:
LTB4R2 (Leukotriene B4 receptor 2): listed by Pavlicev 2017